A human network variation map (an asterisk marks a variant)

## Members
* EGF-ERBB2-RAS-ERK signaling pathway (N00021): EGF -> (ERBB2+EGFR) -> GRB2 -> SOS -> RAS -> RAF -> MEK -> ERK
* Amplified ERBB2 to RAS-ERK signaling pathway (N00252): EGF -> (ERBB2*+EGFR) -> GRB2 -> SOS -> RAS -> RAF -> MEK -> ERK
* FGF-FGFR-RAS-ERK signaling pathway (N00019): FGF -> FGFR -> GRB2 -> SOS -> RAS -> RAF -> MEK -> ERK
* Amplified FGFR to RAS-ERK signaling pathway (N00020): FGFR* -> GRB2 -> SOS -> RAS -> RAF -> MEK -> ERK
* HGF-MET-RAS-ERK signaling pathway (N00216): HGF -> MET -> GRB2 -> SOS -> RAS -> RAF -> MEK -> ERK
* Amplified MET to RAS-ERK signaling pathway (N00259): MET* -> GRB2 -> SOS -> RAS -> RAF -> MEK -> ERK
* Mutation-activated KRAS/NRAS to ERK signaling pathway (N00012): (KRAS*,NRAS*) -> RAF -> MEK -> ERK -> CCND1
* AREG-EGFR-PI3K signaling pathway (N00284): AREG -> EGFR -> PI3K -> PIP3 -> AKT -> MTOR -> S6K
* Amplified ERBB2 to PI3K signaling pathway (N00253): EGF -> (ERBB2*+EGFR) -> PI3K -> PIP3 -> AKT -> MTOR -> S6K
* FGF-FGFR-PI3K signaling pathway (N00037): FGF -> FGFR -> PI3K -> PIP3 -> AKT -> MTOR -> S6K
* Amplified FGFR to PI3K signaling pathway (N00038): FGFR* -> PI3K -> PIP3 -> AKT -> MTOR
* HGF-MET-PI3K signaling pathway (N00043): HGF -> MET -> GAB1 -> PI3K -> PIP3 -> AKT -| BAD
* Amplified MET to PI3K signaling pathway (N00260): MET* -> GAB1 -> PI3K -> PIP3 -> AKT -> MTOR
* Wnt signaling pathway (N00056): WNT -> (FZD+LRP5/6) -> (DVL+FRAT) -| (GSK3B+AXIN+APC) -| CTNNB1 -> TCF/LEF => (MYC,CCND1)
* Mutation-inactivated APC to Wnt signaling pathway (N00057): (GSK3B+AXIN) // APC* // CTNNB1 -> TCF/LEF => (BIRC5,MYC,CCND1)
* Loss of CDH1 to beta-catenin signaling pathway (N00257): CDH1* // CTNNB1 -> TCF/LEF => (MYC,CCND1)
* Mutation-inactivated CDH1 to beta-catenin signaling pathway (N00258): CDH1* // CTNNB1 -> TCF/LEF => (MYC,CCND1)
* TGF-beta signaling pathway (N00063): TGFB -> (TGFBR2+TGFBR1) -> (SMAD2,SMAD3) == SMAD4
* TGFBR1-reduced expression to TGF-beta signaling pathway (N00256): (TGFBR2+TGFBR1*) // (SMAD2,SMAD3)
* p27-Cell cycle G1/S (N00091): (SCF+SKP2) -| CDKN1B -| ((CCNA,CCNE)+CDK2) -> RB1 // E2F
* CDKN1B-reduced expression to p27-cell cycle G1/S (N00254): CDKN1B* // (CCNE+CDK2) -> RB1 // E2F
* Amplified CCNE to cell cycle G1/S (N00255): (CCNE*+CDK2) -> RB1 // E2F
* Telomerase activity (N00239): TERC // DNA
* TERT-overexpression to telomerase activity (N00240): (TERT*+TERC) -> DNA
* Mutation-inactivated TP53 to transcription (N00115): TP53* // (CDKN1A,GADD45,BAX,BAK1,DDB2,POLK)
* CDX2-overexpression to transcriptional activation (N00250): CDX2* => (MUC2,CDH17,REG4,ABCB1)
* CDX2-overexpression to transcriptional repression (N00251): CDX2* =| SHH

Name of this map: Gastric cancer
KEGG network variation map nt06261, Homo sapiens
Category: Disease view; Cancer

## Diseases
* Gastric cancer (H00018)

## Cross-references
* PATH: hsa05226
